Pathway: phospholipid metabolism
Organism: Onion yellows phytoplasma (strain OY-M)

Class: Lipid metabolism

Member: Phosphate acyltransferase, gene plsX (PAM_607), UniProt Q6YPW8, EC 2.3.1.274
  a fatty acyl-[ACP] + phosphate = an acyl phosphate + holo-[ACP] [RHEA:42292]
  Location: Cytoplasm
  Evidence for the pathway: by sequence model
Member: Glycerol-3-phosphate acyltransferase, gene plsY (PAM_436), UniProt P60823, EC 2.3.1.275
  an acyl phosphate + sn-glycerol 3-phosphate = a 1-acyl-sn-glycero-3-phosphate + phosphate [RHEA:34075]
  Location: Cell membrane; Multi-pass membrane protein
  Function: Catalyzes the transfer of an acyl group from acyl-phosphate (acyl-PO(4)) to glycerol-3-phosphate (G3P) to form lysophosphatidic acid (LPA). This enzyme utilizes acyl-phosphate as fatty acyl donor, but not acyl-CoA or acyl-ACP.
  Evidence for the pathway: by sequence model
